MNXR200515: aldehyde oxygenase (deformylating)

Reaction: 4 a reduced ferredoxin [iron-sulfur] cluster + a long-chain fatty aldehyde + O2 = 4 an oxidized ferredoxin [iron-sulfur] cluster + formate + a long-chain alkane + H2O
Not balanced or not checked.
EC numbers: 4.1.99.5 (aldehyde oxygenase (deformylating))

The same reaction in each source database:
- MetaCyc RXN-24060: a long-chain fatty aldehyde + dioxygen + 4 a reduced ferredoxin [iron-sulfur] cluster + 3 H+ => a long-chain alkane + formate + H2O + 4 an oxidized ferredoxin [iron-sulfur] cluster
